Regulon: PdxR3 regulon
Species: Mycobacterium smegmatis str. MC2 155
Database: RegPrecise 3
Biological process: Pyridoxine/pyridoxal homeostasis
Regulator family: GntR/MocR
Regulator locus tag: MSMEG_1043, MSMEG_2323
Regulog: PdxR3 - Mycobacteriaceae
Regulator type: Transcription factor
Size: 2 genes in 2 operons
Method: comparative genomics reconstruction; positions are relative to the first gene's start codon

Regulated operons:
Operon COG2364
  Site: GAGGCCAGTAT-(4)-CGACTGGCTAT-(7)-CAAGCCAGATC at -203 (score 15.7)
  COG2364 (MSMEG_2325): putative integral membrane protein
Operon COG2364
  Site: GAGGCCAGTAT-(4)-CGACTGGCTAT-(7)-CAAGCCAGATC at -203 (score 15.7)
  COG2364 (MSMEG_1045): putative integral membrane protein
